doqualast
Rattus norvegicus, Comparative Toxicogenomics Database, MeSH C051309

Effects on cell and tissue processes:
- doqualast inhibits the reaction [Antigens results in increased histamine secretion mediated by immunoglobulin], in Peritoneal Cavity (PMID 2434109)
